MNXR114155: O-acetyl-L-serine:isoxazolin-5-one 4-(2-amino-2-carboxyethyl)transferase

Reaction: 3-(5-oxoisoxazolin-4-yl)-L-alanine + H(+) + acetate = isoxazolin-5-one + O-acetyl-L-serine
Mass and charge balanced.
EC numbers: 2.5.1.119 (beta-(isoxazolin-5-on-4-yl)-L-alanine synthase)

The same reaction in each source database:
- KEGG R10840 (O-acetyl-L-serine:isoxazolin-5-one 4-(2-amino-2-carboxyethyl)transferase): O-Acetyl-L-serine + Isoxazolin-5-one <=> 3-(5-Oxoisoxazolin-4-yl)-L-alanine + Acetate
- MetaCyc RXN-15247: O-acetyl-L-serine + isoxazolin-5-one = 3-(5-oxoisoxazolin-4-yl)-L-alanine + acetate + H+
- Rhea 39903: isoxazolin-5-one + O-acetyl-L-serine = 3-(5-oxoisoxazolin-4-yl)-L-alanine + acetate + H(+)
- ModelSEED rxn46998: O-Acetyl-L-serine + isoxazolin-5-one = Acetate + H+ + 3-(5-oxoisoxazolin-4-yl)-L-alanine
